Pathway figure: Additive mechanism of pathway convergence and divergence in Huntington's disease signaling pathway
Paper: Convergent and Divergent Pathways Decoding Hierarchical Additive Mechanisms in Treating Cerebral Ischemia–Reperfusion Injury. Ying‐Ying Zhang, et al. CNS Neurosci Ther. 2014 Mar;20(3):253-263. PMC6493057, F4
Candidate Mus musculus genes, from OCR of the figure and alias matching: Ngp, ap, Pnn

Caption: Additive mechanism of pathway convergence and divergence in Huntington's disease signaling pathway. On the basis of Ingenuity Pathway Analysis (IPA) knowledge base, the overlapping components between T Cell Receptor Signaling of baicalin (BA) group and Huntington's disease signaling of BJ group were Ca2+, PIP3, c‐Jun, JNK1, PIP2, IP3, DAG, PI3K, GRB2, SOS, hRas, and ERK/1/2; those between ERK/MAPK signaling of jasminoidin (JA) group and Huntington's disease signaling of BJ group were CREB, SHC, PIP2, IP3, DAG, PI3K, GRB2, SOS, hRas, and ERK/1/2; and the overlapping ones among the three groups were PIP2, IP3, DAG, PI3K, GRB2, SOS, hRas, and ERK/1/2. Differentially expressed genes in the three groups are marked with pink, blue, green, and yellow arrows, up‐ and down‐regulated genes were labeled with the up and down arrow, respectively. The overlapping components between the different groups are marked with different color stars.
